Activation, LXR leads to Activation, SREBF1
Key event relationship 479, AOP-Wiki
Upstream event: Activation, LXR
Downstream event: Activation, SREBF1

Part of:
- NR1I3 (CAR) suppression leading to hepatic steatosis (AOP 58)